Reaction: (2E,6E)-farnesyl diphosphate diphosphate-lyase (cyclizing, beta-sesquiphellandrene-forming)
KEGG reaction R09976

## Equation
trans,trans-Farnesyl diphosphate <=> beta-Sesquiphellandrene + Diphosphate

## Compounds
Diphosphate (C00013, H4P2O7)
trans,trans-Farnesyl diphosphate (C00448, C15H28O7P2)
beta-Sesquiphellandrene (C16776, C15H24)

## Substrate-product pairs
trans,trans-Farnesyl diphosphate / beta-Sesquiphellandrene (RC02767)

## Enzymes
beta-sesquiphellandrene synthase (EC 4.2.3.123)

## Cross-references
RHEA: 32702
